Relations of Homo sapiens CGB1 in Comparative Toxicogenomics Database, through Pathway Commons
Gene-to-gene relations here were derived automatically, often by joining two papers through a shared chemical. They need not mean that one gene acts on the other.

CGB1 is affected by CGP 52608 [PMID 28238834]; N(alpha)-methyl-L-tryptophan [PMID 31054353]; Resveratrol [PMID 23557933]; benzo[a]pyrene [PMID 27901495]; beta-naphthoflavone [PMID 32858204]; colforsin daropate hydrochloride [PMID 37385477]; niclosamide [PMID 36318118]; pioglitazone [PMID 30031879]; valproic acid [PMID 29154799, 37385477].
CGB1 is in a complex with CGA; GNAS; GNB1; GNG2; LHCGR; RORA.